ACD (Homo sapiens): relations recorded in Comparative Toxicogenomics Database
Pathway Commons computed the links between genes from records about chemicals. Many just mean that two genes share a chemical or a treatment in the cited papers.

ACD has its expression controlled by PPARA [PMID 19710929].
ACD is affected by FR900359 [PMID 37730182]; Resveratrol [PMID 23557933]; acrylamide [PMID 32763439]; all-trans-retinoic acid [PMID 33167477]; benzo[a]pyrene [PMID 32234424]; bis(2-chloroethyl) sulfide [PMID 25102026]; bisphenol A [PMID 29275510]; butan-1-ol [PMID 29432896]; caffeine [PMID 35688186]; copper(II) sulfate [PMID 19549813]; coumarin [PMID 35688186]; cyclosporin A [PMID 20106945]; doxorubicin [PMID 29803840]; hydrogen peroxide [PMID 20044591]; lead(0) [PMID 19921347]; methyl methanesulfonate [PMID 23649840]; paracetamol [PMID 22230336]; pirinixic acid [PMID 19710929]; rotenone [PMID 33512557]; selenomethionine [PMID 17222674]; troglitazone [PMID 19140230].